GABA Modulators
Rattus norvegicus, Comparative Toxicogenomics Database, MeSH D018757

Interactions in context:
- CYP11A1 protein results in increased abundance of GABA Modulators (PMID 19125849)
